MNXR106587: CTP diphosphate-lyase (cyclizing; 3',5'-cyclic-CMP-forming)

Reaction: CTP = diphosphate + 3',5'-cyclic CMP
Mass and charge balanced.
EC numbers: 4.6.1.6 (cytidylate cyclase)

The same reaction in each source database:
- KEGG R00574 (CTP diphosphate-lyase (cyclizing; 3',5'-cyclic-CMP-forming)): CTP <=> 3',5'-Cyclic CMP + Diphosphate
- MetaCyc CYTIDYLATE-CYCLASE-RXN: CTP => cyclic-CMP + diphosphate
- Rhea 14737: CTP = 3',5'-cyclic CMP + diphosphate
- ModelSEED rxn00413 (CTP diphosphate-lyase (cyclizing; 3',5'-cyclic-CMP-forming); 3',5'-cyclic-CMP synthase; 3',5'-cyclic-CMP-forming); CTP diphosphate-lyase (cyclizing; CTP diphosphate-lyase (cyclizing); CTP diphosphate-lyase (cyclizing, 3',5'-cyclic-CMP-forming); CTP pyriphosphate-lyase (cyclizing); R00574; cytidyl cyclase; cytidylate cyclase; cytidylyl cyclase): CTP = PPi + H+ + 3',5'-Cyclic CMP
